Category: SKI transcriptional corepressors
Organism: Homo sapiens
Source: HGNC, mainclass

Members (4):
1. SKI, SKIL, SKOR1, SKOR2